Organism: Homo sapiens
Source: DisGeNet, disease

Members (2):
1. COL11A2, COL2A1

Category: Pierre Robin syndrome with fetal chondrodysplasia